Candidate Homo sapiens genes, from OCR of the figure and alias matching: GPI, GAPDH, PCK2

Caption: Simplified scheme of ‘the metabolic map of cancer cell'. The classical normal cell metabolism in the presence of O2, from glucose to pyruvate, mitochondrial acetyl-CoA, and through the Krebs cycle to CO2: black lines. The glycolytic Warburg pathway, from glucose to pyruvate and lactate: red lines. The pathways, from glutamine, acetate, and fatty acids to aminoacids, nucleotides and fat: green lines. The Krebs cycle: yellow lines. accos, acetylcoA synthase; aldo, aldolase; Atp cl, adenosine triphosphate citrate lyase; eno, enolase; FaCoA, fatty acyl-CoA; ffk, phosphofructokinase; gapdh, glyceraldehyde phosphate dehydrogenase; glnase, glutaminase; glut1, glucokinase; glutdh, glutamic acid dehydrogenase; gpi, glucose phosphate isomerase; hk, hexokinase; ldh, lactate dehydrogenase; mct, monocarboxylic acid transporter; me, malic enzyme; oxalo, oxaloacetate; pc, pyruvate carboxylase; pdh, pyruvate dehydrogenase; pdhk, pyruvate dehydrogenase kinase; pck2, pyruvate carboxykinase; pgk, phosphoglycerate kinase; pkm2, pyruvate kinase m2; tpi, triose phosphate isomerase.
Paper: Cancer heterogeneity is not compatible with one unique cancer cell metabolic map. A Strickaert, et al. Oncogene. 2017 May 11;36(19):2637-2642. PMC5442421, F1
Pathway figure: Simplified scheme of ‘the metabolic map of cancer cell'
